OptFlux repository model iSR432: Carbohydrate Metabolism
Organism: an organism that the file does not name
2 reactions.

1. undecaprenolkinase(reversible), EC 2.7.1.66
   ATP C10H12N5O13P3 + Undecaprenol <-> ADP C10H12N5O10P2 + H+ + Undecaprenyl phosphate  (cytosol)

2. N-acetylglucosamine-6-phosphatedeacetylase(reversible), EC 3.5.1.25
   N-Acetyl-D-glucosamine 6-phosphate + H2O <-> Acetate + D-Glucosamine 6-phosphate  (cytosol)